A KEGG ortholog group

Pathways:
* Vancomycin resistance (map01502)
* Two-component system (map02020)

Modules:
* Vancomycin resistance, D-Ala-D-Lac type (M00651)

Functional classification:
* KEGG Orthology (KO) > Brite Hierarchies > Protein families: signaling and cellular processes > Two-component system
* KEGG Orthology (KO) > Brite Hierarchies > Protein families: signaling and cellular processes > Antimicrobial resistance genes
* Two-component system > OmpR family > VanS-VanR (actinomycete type vancomycin resistance)
* Antimicrobial resistance genes > Gene sets > Vancomycin resistance modules > Vancomycin resistance, D-Ala-D-Lac type

The ortholog described above: two-component system, OmpR family, response regulator VanR
KEGG ortholog K18352
Symbol: vanRAc

Cross-references:
* COG: COG0745
* GO: 0000156

References:
* Hong HJ et al. Characterization of an inducible vancomycin resistance system in Streptomyces coelicolor reveals a novel gene (vanK) required for drug resistance. Mol Microbiol 52:1107-21 (2004) doi:10.1111/j.1365-2958.2004.04032.x
